3beta,7alpha-dihydroxy-5-cholestenoate:NAD+ 3-oxidoreductase
KEGG reaction R08728

[Equation]
3beta,7alpha-Dihydroxy-5-cholestenoate + NAD+ <=> 7alpha-Hydroxy-3-oxo-4-cholestenoate + NADH + H+

[Compounds]
- NAD+ (C00003, C21H28N7O14P2)
- NADH (C00004, C21H29N7O14P2)
- H+ (C00080, H)
- 3beta,7alpha-Dihydroxy-5-cholestenoate (C17335, C27H44O4)
- 7alpha-Hydroxy-3-oxo-4-cholestenoate (C17337, C27H42O4)

[Substrate-product pairs]
- NAD+ / NADH (RC00001)
- 3beta,7alpha-Dihydroxy-5-cholestenoate / 7alpha-Hydroxy-3-oxo-4-cholestenoate (RC01111)

[Pathways]
- Primary bile acid biosynthesis (map00120)

[Enzymes]
- cholest-5-ene-3beta,7alpha-diol 3beta-dehydrogenase (EC 1.1.1.181)

[Orthologs]
- cholest-5-ene-3beta,7alpha-diol 3beta-dehydrogenase (HSD3B7, K12408): human HSD3B7
